Beta-L-Rhamnosides (cpd22456) in ModelSEED biochemistry

formula C6H11O5R, charge 0; SMILES *O[C@H]1O[C@@H](C)[C@H](O)[C@@H](O)[C@H]1O

Synonyms: 6-deoxy-beta-L-mannopyranoside; a beta L-rhamnoside

MetaCyc Beta-L-Rhamnosides

Consumed in:
- H2O + Beta-L-Rhamnosides <=> beta-L-Rhamnose + RH (rxn17963, EC 3.2.1.43)
- H2O + Beta-L-Rhamnosides <=> beta-L-Rhamnose + Non-Rhamonsylated-Rhamnosyl-Acceptors (rxn46105, EC 3.2.1.43)